Ortholog: thymidine phosphorylase
KEGG ortholog K00758
Symbol: deoA, TYMP
EC: 2.4.2.4

Reactions catalysed:
* Thymidine + Orthophosphate <=> Thymine + 2-Deoxy-D-ribose 1-phosphate (R01570)
* Deoxyuridine + Orthophosphate <=> Uracil + 2-Deoxy-D-ribose 1-phosphate (R02484)
* 5'-Deoxy-5-fluorouridine + Orthophosphate <=> 5-FU + 5-Deoxyribose-1-phosphate (R08222)
* 5-FU + 2-Deoxy-D-ribose 1-phosphate <=> 5-Fluorodeoxyuridine + Orthophosphate (R08230)

Pathways:
* Pyrimidine metabolism (map00240)
* Drug metabolism - other enzymes (map00983)
* Metabolic pathways (map01100)
* Nucleotide metabolism (map01232)
* Bladder cancer (map05219)

Diseases:
* Mitochondrial DNA depletion syndrome (H00469)
* Mitochondrial neurogastrointestinal encephalomyopathy (H01390)

Functional classification:
* Enzymes > 2. Transferases > 2.4  Glycosyltransferases > 2.4.2  Pentosyltransferases > 2.4.2.4  thymidine phosphorylase

Genes in model organisms:
* Homo sapiens (human): TYMP
* Mus musculus (house mouse): Tymp
* Escherichia coli K-12 MG1655: deoA
* Rattus norvegicus (rat): Tymp
* Danio rerio (zebrafish): tymp
* Mycobacterium tuberculosis H37Rv: deoA

Cross-references:
* COG: COG0213
* GO: 0009032

References:
* Ishikawa F et al. Identification of angiogenic activity and the cloning and expression of platelet-derived endothelial cell growth factor. Nature 338:557-62 (1989) PMID:2467210
* Valentin-Hansen P et al. The internal regulated promoter of the deo operon of Escherichia coli K-12. Nucleic Acids Res 12:5211-24 (1984) PMID:6087276
